Curated chemical-gene interactions, Comparative Toxicogenomics Database
Organism: Homo sapiens

Interactions in context:
- the compound inhibits the reaction [Acrylamide results in increased activity of CASP3 protein] (PMID 19475399)

Compound: tris(dicarboxymethylene)fullerene-C3 (MeSH C544864)
